Oxaloacetate transporter in Arabidopsis thaliana
Subsystem of OptFlux repository model AraGEM, a genome-scale metabolic model of Arabidopsis thaliana. It holds 3 reactions.

1. TCM7
   Oxaloacetate_c [cytosol] <=> Oxaloacetate_m [mitochondrion]

2. TCP12
   Oxaloacetate_c [cytosol] <=> Oxaloacetate_p [plastid]

3. TCX17
   Oxaloacetate_c [cytosol] <=> Oxaloacetate_x [peroxisome]